Biotin biosynthesis in Coxiella burnetii (strain RSA 493 / Nine Mile phase I)

Class: Cofactor biosynthesis

Member: Malonyl-[acyl-carrier protein] O-methyltransferase 1, gene bioC1 (CBU_0467), UniProt Q83E64, EC 2.1.1.197
  malonyl-[ACP] + S-adenosyl-L-methionine = malonyl-[ACP] methyl ester + S-adenosyl-L-homocysteine [RHEA:17105]
  Evidence for the pathway: by sequence model
Member: Malonyl-[acyl-carrier protein] O-methyltransferase 2, gene bioC2 (CBU_1004), UniProt Q83CU8, EC 2.1.1.197
  malonyl-[ACP] + S-adenosyl-L-methionine = malonyl-[ACP] methyl ester + S-adenosyl-L-homocysteine [RHEA:17105]
  Function: Converts the free carboxyl group of a malonyl-thioester to its methyl ester by transfer of a methyl group from S-adenosyl-L-methionine (SAM). It allows to synthesize pimeloyl-ACP via the fatty acid synthetic pathway.
  Evidence for the pathway: by sequence model

Sub-pathway: biotin from 7,8-diaminononanoate
Step 2 of 2: Biotin synthase, gene bioB (CBU_1007), UniProt Q83CU5, EC 2.8.1.6
  (4R,5S)-dethiobiotin + (sulfur carrier)-SH + 2 reduced [2Fe-2S]-[ferredoxin] + 2 S-adenosyl-L-methionine = (sulfur carrier)-H + biotin + 2 5'-deoxyadenosine + 2 L-methionine + 2 oxidized [2Fe-2S]-[ferredoxin] [RHEA:22060]
  Cofactors: [4Fe-4S] cluster, [2Fe-2S] cluster
  Function: Catalyzes the conversion of dethiobiotin (DTB) to biotin by the insertion of a sulfur atom into dethiobiotin via a radical-based mechanism.
  Evidence for the pathway: by sequence model
